NEK8 (Homo sapiens): relations recorded in Comparative Toxicogenomics Database
Pathway Commons computed the links between genes from records about chemicals. Many just mean that two genes share a chemical or a treatment in the cited papers.

NEK8 has its expression controlled by EPAS1 [PMID 25451921]; HIF1A [PMID 25451921].
NEK8 is affected by 2,2',5,5'-tetrachlorobiphenyl [PMID 36804509]; N(alpha)-methyl-L-tryptophan [PMID 31054353]; amiodarone [PMID 19774075]; aristolochic acid A [PMID 33212167]; cobalt dichloride [PMID 25451921]; dioxygen [PMID 25451921]; ethyl methanesulfonate [PMID 23649840]; methylmercury chloride [PMID 28001369]; pentanal [PMID 26079696]; sunitinib [PMID 31533062]; valproic acid [PMID 25979313, 29154799].